MNXR160094: O-antigen group O:66 polymerase yielding a long O antigen chain length (25 repeat units)

Reaction: Periplasmic O antigen group O:66 polysaccharide with a long chain length (25 repeat units) (MNXM1092401) + 24 undecaprenyl diphosphate (MNXM1364680) = 25 Cytoplasmic O antigen group O:66 repeat unit on undecaprenyl diphosphate carrier (MNXM1094358)
Not balanced or not checked.

The same reaction in each source database:
- BiGG OA66PL (O-antigen group O:66 polymerase yielding a long O antigen chain length (25 repeat units)): 24 Undecaprenyl diphosphate + Periplasmic O antigen group O:66 polysaccharide with a long chain length (25 repeat units) = 25 Cytoplasmic O antigen group O:66 repeat unit on undecaprenyl diphosphate carrier
